EC 4.2.2.4: chondroitin ABC lyase (BRENDA)
Class: Lyases > Carbon-oxygen lyases > Acting on polysaccharides
deleted 2006. Now known to comprise two enzymes: EC 4.2.2.20, chondroitin-sulfate-ABC endolyase and EC 4.2.2.21, chondroitin-sulfate-ABC exolyase